Causal activity model. Organism: Danio rerio.

1. activity of hapln1a [PMID 33616638]
   is causally upstream of or within extracellular matrix organization involved in endocardium development [PMID 33616638]

Gene products: hapln1a

Model: Asymmetric extracellular matrix formation during heart development enabled by hapln1a Drer